The biosynthetic pathway of melatonin
Melatonin membrane receptors in peripheral tissues: Distribution and functions. Radomir M. Slominski, et al. Mol Cell Endocrinol. ;351(2):152-166. PMC3288509, F1

The biosynthetic pathway of melatonin. Melatonin is synthesized from tryptophan in a multistep process. The final two synthetic steps mediated by AANAT and HIOMT are considered to be rate limiting. TRPH: tryptophan hydroxylase, AAD: aromatic amino acid decarboxylase, AANAT: arylalkylamine N-acetyltransferase, HIOMT: hydroxyindole-O-methyl transferase.

Possible Homo sapiens genes, matched automatically to the figure's text: ASMT, AANAT
